An enzyme

[Reaction]
* oxaloacetate + 2 Na+[side 1] = pyruvate + CO2 + 2 Na+[side 2]

[Reactions in KEGG]
* Oxaloacetate + 2 Sodium cation <=> Pyruvate + CO2 + 2 Sodium cation (R12212)

[Substrates]
* oxaloacetate; Na+[side 1]

[Products]
* pyruvate; CO2; Na+[side 2]

[Pathways]
* Pyruvate metabolism (map00620)
* Metabolic pathways (map01100)

The enzyme described above: oxaloacetate decarboxylase (Na+ extruding)
EC 7.2.4.2
Class: Translocases > Catalysing the translocation of inorganic cations > Linked to decarboxylation
Systematic name: oxaloacetate carboxy-lyase (pyruvate-forming; Na+-extruding)
Also called: oxaloacetate beta-decarboxylase (ambiguous); oxalacetic acid decarboxylase (ambiguous); oxalate beta-decarboxylase (ambiguous); oxaloacetate carboxy-lyase (ambiguous)

[Comment]
* The enzyme from the bacterium Klebsiella aerogenes is a biotinyl protein and also decarboxylates glutaconyl-CoA and methylmalonyl-CoA. The process is accompanied by the extrusion of two sodium ions from cells. Some animal enzymes require Mn2+. Differs from EC 4.1.1.112 (oxaloacetate decarboxylase) for which there is no evidence for involvement in Na+ transport.

[Orthologs]
* oxaloacetate decarboxylase (Na+ extruding) subunit alpha (oadA, K01571)

[History]
* EC 7.2.4.2 created 1961 as EC 4.1.1.3, modified 1986, modified 2000, transferred 2018 to EC 7.2.4.2

[References]
* Dimroth P. Characterization of a membrane-bound biotin-containing enzyme: oxaloacetate decarboxylase from Klebsiella aerogenes. Eur J Biochem 115:353-8 (1981) PMID:7016536
* Dimroth P. The role of biotin and sodium in the decarboxylation of oxaloacetate by the membrane-bound oxaloacetate decarboxylase from Klebsiella aerogenes. Eur J Biochem 121:435-41 (1982) PMID:7037395
